MNXR120604: 3,15-diacetoxyscirpenol acetyltransferase

Reaction: acetyl-CoA (MNXM1104266) + 3,15-diacetoxyscirpenol (MNXM164190) = 3,4,15-triacetoxyscirpenol (MNXM163663) + CoA (MNXM727276)
Mass and charge balanced.
Compounds:
- acetyl-CoA (MNXM1104266; chebi:57288), C23H34N7O17P3S, charge -4, SMILES CC(=O)SCCNC(=O)CCNC(=O)[C@H](O)C(C)(C)COP(=O)([O-])OP(=O)([O-])OC[C@H]1O[C@@H](N2C=NC3=C2N=CN=C3N)[C@H](O)[C@@H]1OP(=O)([O-])[O-]
- 3,15-diacetoxyscirpenol (MNXM164190; metacycM:CPD-18412), C19H26O7, charge 0, SMILES CC(=O)OC[C@]12CCC(C)=C[C@H]1O[C@@H]1[C@H](OC(C)=O)[C@@H](O)[C@@]2(C)C12CO2
- 3,4,15-triacetoxyscirpenol (MNXM163663; metacycM:CPD-18413), C21H28O8, charge 0, SMILES CC(=O)OC[C@]12CCC(C)=C[C@H]1O[C@@H]1[C@H](OC(C)=O)[C@@H](OC(C)=O)[C@@]2(C)C12CO2
- CoA (MNXM727276; chebi:57287), C21H32N7O16P3S, charge -4, SMILES CC(C)(COP(=O)([O-])OP(=O)([O-])OC[C@H]1O[C@@H](N2C=NC3=C2N=CN=C3N)[C@H](O)[C@@H]1OP(=O)([O-])[O-])[C@@H](O)C(=O)NCCC(=O)NCCS
EC numbers: 2.3.1

The same reaction in each source database:
- MetaCyc RXN-17039 (3,15-diacetoxyscirpenol acetyltransferase): 3,15-diacetoxyscirpenol + acetyl-CoA => 3,4,15-triacetoxyscirpenol + coenzyme A
- ModelSEED rxn48471 (3,15-diacetoxyscirpenol acetyltransferase): Acetyl-CoA + 3,15-diacetoxyscirpenol = CoA + 3,4,15-triacetoxyscirpenol
